# UPF0148 protein
KEGG ortholog K07143

[Functional classification]
KEGG Orthology (KO) > Not Included in Pathway or Brite > Poorly characterized > General function prediction only

[Cross-references]
COG: COG1645
